Dual antiviral pathways mediated by LmGypsy through RNAi amplification and cGAS-like signaling in L
Locust cGAS-like Receptors Recognize Derivatives of a Gypsy Retrotransposon to Synergize with RNAi Against Viral Invasion. Yi-Lan Li, et al. Insects. 2026 Jun;17(6). PMC13299631, F7

Dual antiviral pathways mediated by LmGypsy through RNAi amplification and cGAS-like signaling in L. migratoria. ARV infection triggers selective derepression of the LmGypsy retrotransposon, which contributes to two complementary antiviral mechanisms: (1) LmGypsy activity promotes the production of viral-derived DNA (vDNA), which contributes to vsiRNA biogenesis and enhances RNAi-mediated antiviral defense. (2) LmGypsy activity is required for LmcGAS-LmSting-mediated antiviral immunity. One possibility is that ARV-induced LmGypsy derepression produces nucleic acid ligands that activate LmcGAS signaling, though the molecular nature of these ligands remains to be determined

Possible Homo sapiens genes, matched automatically to the figure's text: ADM, YME1L1, ATP8A2, MTG1, CGAS, IKZF3, STING1
